Feedback regulation of growth hormone receptor signaling pathway via ubiquitination and degradation of GHR by the ECS(SOCS2) complex (Human).
GO-CAM causal activity model. Organism: Homo sapiens.
Gene products: CUL5, GH1, GHR, JAK2, RNF7, SOCS2, STAT5B

Steps, upstream to downstream:
1. growth factor activity, enabled by GH1 [direct assay: PMID 1549776]
   input: GHR [PMID 1549776]
   occurs in: extracellular region [PMID 5810834]
   part of: growth hormone receptor signaling pathway [PMID 1549776]
   directly positively regulates (+) step 6 (GHR growth hormone receptor activity) [direct assay: PMID 1549776]

2. ubiquitin ligase complex scaffold activity, enabled by CUL5 [direct assay: PMID 34518685]
   part of: proteasome-mediated ubiquitin-dependent protein catabolic process [PMID 21980433]
   directly positively regulates (+) step 4 (SOCS2 ubiquitin-like ligase-substrate adaptor activity) [author statement supported by traceable reference: PMID 38418882]

3. non-membrane spanning protein tyrosine kinase activity, enabled by JAK2 [direct assay: PMID 15690087]
   input: GHR [PMID 15690087]
   occurs in: extrinsic component of cytoplasmic side of plasma membrane [PMID 8007942]
   part of: growth hormone receptor signaling pathway via JAK-STAT [PMID 15690087]
   indirectly positively regulates (+) step 7 (STAT5B DNA-binding transcription factor activity) [direct assay: PMID 15690087]
   provides input for step 4 (SOCS2 ubiquitin-like ligase-substrate adaptor activity) [direct assay: PMID 15690087]

4. ubiquitin-like ligase-substrate adaptor activity, enabled by SOCS2 [direct assay: PMID 21980433]
   input: GHR [PMID 21980433]
   occurs in: cytoplasm [PMID 9727029]
   part of: proteasome-mediated ubiquitin-dependent protein catabolic process (part of negative regulation of growth hormone receptor signaling pathway) [PMID 21980433]
   directly positively regulates (+) step 5 (RNF7 ubiquitin protein ligase activity) [direct assay: PMID 21980433]

5. ubiquitin protein ligase activity, enabled by RNF7 [direct assay: PMID 34518685]
   input: GHR [PMID 21980433]
   occurs in: cytoplasm [PMID 16874460]
   part of: proteasome-mediated ubiquitin-dependent protein catabolic process [PMID 21980433]
   directly negatively regulates (-) step 6 (GHR growth hormone receptor activity) [direct assay: PMID 38418882]

6. growth hormone receptor activity, enabled by GHR [direct assay: PMID 2825030]
   input: JAK2 [PMID 2825030]
   occurs in: plasma membrane [PMID 2825030]
   part of: growth hormone receptor signaling pathway [PMID 2825030]
   directly positively regulates (+) step 3 (JAK2 non-membrane spanning protein tyrosine kinase activity) [direct assay: PMID 2825030]

7. DNA-binding transcription factor activity, enabled by STAT5B [author statement supported by traceable reference: PMID 8631883]
   occurs in: nucleus [PMID 29844444]
   part of: growth hormone receptor signaling pathway via JAK-STAT [PMID 12552091]